NADH + H2O = (6R)-NADHX
Rhea reaction RHEA:57360

Left side:
- NADH [NADH(2−)]: CHEBI:57945; formula C21H27N7O14P2, charge -2; SMILES NC(=O)C1=CN([C@@H]2O[C@H](COP(=O)([O-])OP(=O)([O-])OC[C@H]3O[C@@H](n4cnc5c(N)ncnc54)[C@H](O)[C@@H]3O)[C@@H](O)[C@H]2O)C=CC1
- H2O [water]: CHEBI:15377; formula H2O, charge 0; SMILES O
Right side:
- (6R)-NADHX [(R)-NADHX(2−)]: CHEBI:64075; formula C21H29N7O15P2, charge -2; SMILES NC(=O)C1=CN([C@@H]2O[C@H](COP(=O)([O-])OP(=O)([O-])OC[C@H]3O[C@@H](n4cnc5c(N)ncnc54)[C@H](O)[C@@H]3O)[C@@H](O)[C@H]2O)[C@H](O)CC1
Reaction SMILES (left to right): NC(=O)C1=CN([C@@H]2O[C@H](COP(=O)([O-])OP(=O)([O-])OC[C@H]3O[C@@H](N4C=NC5=C4N=CN=C5N)[C@H](O)[C@@H]3O)[C@@H](O)[C@H]2O)C=CC1.[H]O[H]>>NC(=O)C1=CN([C@@H]2O[C@H](COP(=O)([O-])OP(=O)([O-])OC[C@H]3O[C@@H](N4C=NC5=C4N=CN=C5N)[C@H](O)[C@@H]3O)[C@@H](O)[C@H]2O)[C@H](O)CC1
Status: approved, chemically balanced.
Cross-references: EcoCyc RXN-12754; MetaCyc RXN-12754
Comment: The reaction can occur spontaneously. Spontaneous hydration is promoted by low pH or high temperature; the enzymatic reaction is catalyzed as a side reaction of glyceraldehyde 3-phosphate dehydrogenase.

Enzymes curated in Swiss-Prot (3 proteins, 1 organisms):
- Saccharomyces cerevisiae (strain ATCC 204508 / S288c) (Baker's yeast): TDH2, Glyceraldehyde-3-phosphate dehydrogenase 2 (P00358; physiological direction left-to-right; experimental; PMID:13174589, PMID:4371815); TDH3, Glyceraldehyde-3-phosphate dehydrogenase 3 (P00359; physiological direction left-to-right; experimental; PMID:13174589, PMID:4371815); TDH1, Glyceraldehyde-3-phosphate dehydrogenase 1 (P00360; physiological direction left-to-right; experimental; PMID:13174589, PMID:4371815)

Literature: PMID:23334546, PMID:4371815, PMID:3061454, PMID:13174589
